Organism: Homo sapiens

Regulation collected from pathway and interaction resources:
1. Signalling regulators without a cited paper, each activates [this gene product]: IGF1, KITLG [KEGG]
2. Binding partners, no direction known: TRPV1 [HPRD, TRIP; PMID 16115206, 16237318]; [this gene product] [HINT, HPRD; PMID 16115206, 16882997]

Intercellular roles and location: cell surface, extracellular, intracellular, ion channel, peripheral, plasma membrane, plasma membrane transmembrane, receptor, transmembrane, transporter

Target: TRPV2
Identifier: Q9Y5S1
Protein name: Transient receptor potential cation channel subfamily V member 2